Ortholog: riboflavin kinase / FMN hydrolase
KEGG ortholog K20884
Symbol: FHY
EC: 2.7.1.26, 3.1.3.102

## Reactions catalysed
- FMN + H2O <=> Riboflavin + Orthophosphate (R00548)
- ATP + Riboflavin <=> ADP + FMN (R00549)

## Pathways
- Riboflavin metabolism (map00740)
- Metabolic pathways (map01100)
- Biosynthesis of secondary metabolites (map01110)
- Biosynthesis of cofactors (map01240)

## Modules
- Riboflavin biosynthesis, plants and bacteria, GTP => riboflavin/FMN/FAD (M00125)

## Functional classification
- Enzymes > 2. Transferases > 2.7  Transferring phosphorus-containing groups > 2.7.1  Phosphotransferases with an alcohol group as acceptor > 2.7.1.26  riboflavin kinase
- Enzymes > 3. Hydrolases > 3.1  Acting on ester bonds > 3.1.3  Phosphoric-monoester hydrolases > 3.1.3.102  FMN hydrolase

## Genes in model organisms
- Arabidopsis thaliana (thale cress): FMN/FHY
- Oryza sativa japonica (Japanese rice): 4325306, 4348834

## Cross-references
- GO: 0008531 0090711

## References
- Sandoval FJ and Roje S. An FMN hydrolase is fused to a riboflavin kinase homolog in plants. J Biol Chem 280:38337-45 (2005) doi:10.1074/jbc.M500350200
